MNXR175731: NAD(P)+-rubredoxin oxidoreductase

Reaction: NAD(P) + 2 Reduced-Rubredoxins = NAD(P)H + 2 Oxidized-Rubredoxins
Not balanced or not checked.
Compounds:
- NAD(P) (MNXM137; metacycM:NAD-P-OR-NOP), C21H25N7O14P2*, charge -1, SMILES [*]O[C@@H]1[C@H](O)[C@@H](COP(=O)([O-])OP(=O)([O-])OC[C@H]2O[C@@H]([N+]3=CC=CC(C(N)=O)=C3)[C@H](O)[C@@H]2O)O[C@H]1N1C=NC2=C(N)N=CN=C21
- Reduced-Rubredoxins (MNXM739107; seedM:cpd28075), Fe*8, charge 2, SMILES [*][*][Fe+2]([*][*])([*][*])[*][*]
- NAD(P)H (MNXM162231; metacycM:NADH-P-OR-NOP), C21H26N7O14P2*, charge -2, SMILES [*]O[C@@H]1[C@H](O)[C@@H](COP(=O)([O-])OP(=O)([O-])OC[C@H]2O[C@@H](N3C=CCC(C(N)=O)=C3)[C@H](O)[C@@H]2O)O[C@H]1N1C=NC2=C1N=CN=C2N
- Oxidized-Rubredoxins (MNXM739055; seedM:cpd27750), Fe*8, charge 3, SMILES [*][*][Fe+3]([*][*])([*][*])[*][*]
EC numbers: 1.18.1.4 (rubredoxin--NAD(P)(+) reductase)

The same reaction in each source database:
- ModelSEED rxn20794 (NAD(P)+-rubredoxin oxidoreductase; NAD(P)H-rubredoxin oxidoreductase; RUBREDOXIN--NADP+-REDUCTASE-RXN.c; dinucleotide phosphate reductase; rubredoxin-NAD(P)+ reductase; rubredoxin-nicotinamide adenine; rubredoxin-nicotinamide adenine dinucleotide (phosphate) reductase; rubredoxin:NAD(P)+ oxidoreductase): H+ + NAD-P-OR-NOP + 2 Reduced-Rubredoxins = NADH-P-OR-NOP + 2 Oxidized-Rubredoxins
